ecoli (TOP) (SBML model, repository matthiaskoenig/sbmlutils)

E.coli core DFBA model
Model version: 8
TOP model
Main comp DFBA model by combining fba, update and bounds model with additional kinetics in the top model.
Description
This is a metabolism model of Escherichia coli str. K-12 substr. MG1655 in SBML format.
The content of this model has been carefully created in a manual research effort. This file has been exported from the software COBRApy and further processed with the JSBML-based ModelPolisher application.
Copyright © 2016 The Regents of the University of California.
Redistribution and use of any part of this model from BiGG Models knowledge-base, with or without modification, are permitted provided that the following conditions are met:
Redistributions of this SBML file must retain the above copyright notice, this list of conditions and the following disclaimer.
Redistributions in a different form must reproduce the above copyright notice, this list of conditions and the following disclaimer in the documentation and/or other materials provided with the distribution.
For specific licensing terms about this particular model and regulations of commercial use, see this model in BiGG Models knowledge-base.
References When using content from BiGG Models knowledge-base in your research works, please cite
King ZA, Lu JS, Dräger A, Miller PC, Federowicz S, Lerman JA, Ebrahim A, Palsson BO, and Lewis NE. (2015). BiGG Models: A platform for integrating, standardizing, and sharing genome-scale models. Nucl Acids Res. doi:10.1093/nar/gkv1049

Compartments: bioreactor (size 1)

Species
- Acetate: symbol ac_e; initial 1
- Acetaldehyde: symbol acald_e; initial 1
- 2-Oxoglutarate: symbol akg_e; initial 1
- CO2: symbol co2_e; initial 1
- Ethanol: symbol etoh_e; initial 1
- Formate: symbol for_e; initial 1
- D-Fructose: symbol fru_e; initial 1
- Fumarate: symbol fum_e; initial 1
- D-Glucose: symbol glc__D_e; initial 20
- L-Glutamine: symbol gln__L_e; initial 10
- L-Glutamate: symbol glu__L_e; initial 1
- H+: symbol h_e; initial 1
- H2O: symbol h2o_e; initial 20
- D-Lactate: symbol lac__D_e; initial 1
- L-Malate: symbol mal__L_e; initial 1
- Ammonium: symbol nh4_e; initial 1
- O2: symbol o2_e; initial 1
- Phosphate: symbol pi_e; initial 1
- Pyruvate: symbol pyr_e; initial 1
- Succinate: symbol succ_e; initial 1
- biomass: symbol X; initial 0.001
- dummy_S: initial 0

Reactions
1. EX_ac_e: (nothing) => dummy_S
   rate = 0
2. EX_acald_e: (nothing) => dummy_S
   rate = 0
3. EX_akg_e: (nothing) => dummy_S
   rate = 0
4. EX_co2_e: (nothing) => dummy_S
   rate = 0
5. EX_etoh_e: (nothing) => dummy_S
   rate = 0
6. EX_for_e: (nothing) => dummy_S
   rate = 0
7. EX_fru_e: (nothing) => dummy_S
   rate = 0
8. EX_fum_e: (nothing) => dummy_S
   rate = 0
9. EX_glc__D_e: (nothing) => dummy_S
   rate = 0
10. EX_gln__L_e: (nothing) => dummy_S
   rate = 0
11. EX_glu__L_e: (nothing) => dummy_S
   rate = 0
12. EX_h_e: (nothing) => dummy_S
   rate = 0
13. EX_h2o_e: (nothing) => dummy_S
   rate = 0
14. EX_lac__D_e: (nothing) => dummy_S
   rate = 0
15. EX_mal__L_e: (nothing) => dummy_S
   rate = 0
16. EX_nh4_e: (nothing) => dummy_S
   rate = 0
17. EX_o2_e: (nothing) => dummy_S
   rate = 0
18. EX_pi_e: (nothing) => dummy_S
   rate = 0
19. EX_pyr_e: (nothing) => dummy_S
   rate = 0
20. EX_succ_e: (nothing) => dummy_S
   rate = 0
21. EX_X: (nothing) => dummy_S
   rate = 0

Rules and equations
- pEX_ac_e = EX_ac_e
- pEX_acald_e = EX_acald_e
- pEX_akg_e = EX_akg_e
- pEX_co2_e = EX_co2_e
- pEX_etoh_e = EX_etoh_e
- pEX_for_e = EX_for_e
- pEX_fru_e = EX_fru_e
- pEX_fum_e = EX_fum_e
- pEX_glc__D_e = EX_glc__D_e
- pEX_gln__L_e = EX_gln__L_e
- pEX_glu__L_e = EX_glu__L_e
- pEX_h_e = EX_h_e
- pEX_h2o_e = EX_h2o_e
- pEX_lac__D_e = EX_lac__D_e
- pEX_mal__L_e = EX_mal__L_e
- pEX_nh4_e = EX_nh4_e
- pEX_o2_e = EX_o2_e
- pEX_pi_e = EX_pi_e
- pEX_pyr_e = EX_pyr_e
- pEX_succ_e = EX_succ_e
- pEX_X = EX_X

Parameters
dt = 0.1 3600*second; lb_EX_ac_e = 0 10^-3 mole 3600*second^-1; ub_EX_ac_e = 1000 10^-3 mole 3600*second^-1; lb_EX_acald_e = 0 10^-3 mole 3600*second^-1; ub_EX_acald_e = 1000 10^-3 mole 3600*second^-1; lb_EX_akg_e = 0 10^-3 mole 3600*second^-1; ub_EX_akg_e = 1000 10^-3 mole 3600*second^-1; lb_EX_co2_e = -1000 10^-3 mole 3600*second^-1; ub_EX_co2_e = 1000 10^-3 mole 3600*second^-1; lb_EX_etoh_e = 0 10^-3 mole 3600*second^-1; ub_EX_etoh_e = 1000 10^-3 mole 3600*second^-1; lb_EX_for_e = 0 10^-3 mole 3600*second^-1
ub_EX_for_e = 1000 10^-3 mole 3600*second^-1; lb_EX_fru_e = 0 10^-3 mole 3600*second^-1; ub_EX_fru_e = 1000 10^-3 mole 3600*second^-1; lb_EX_fum_e = 0 10^-3 mole 3600*second^-1; ub_EX_fum_e = 1000 10^-3 mole 3600*second^-1; lb_EX_glc__D_e = -10 10^-3 mole 3600*second^-1; ub_EX_glc__D_e = 1000 10^-3 mole 3600*second^-1; lb_EX_gln__L_e = 0 10^-3 mole 3600*second^-1; ub_EX_gln__L_e = 1000 10^-3 mole 3600*second^-1; lb_EX_glu__L_e = 0 10^-3 mole 3600*second^-1; ub_EX_glu__L_e = 1000 10^-3 mole 3600*second^-1; lb_EX_h_e = -1000 10^-3 mole 3600*second^-1
ub_EX_h_e = 1000 10^-3 mole 3600*second^-1; lb_EX_h2o_e = -1000 10^-3 mole 3600*second^-1; ub_EX_h2o_e = 1000 10^-3 mole 3600*second^-1; lb_EX_lac__D_e = 0 10^-3 mole 3600*second^-1; ub_EX_lac__D_e = 1000 10^-3 mole 3600*second^-1; lb_EX_mal__L_e = 0 10^-3 mole 3600*second^-1; ub_EX_mal__L_e = 1000 10^-3 mole 3600*second^-1; lb_EX_nh4_e = -1000 10^-3 mole 3600*second^-1; ub_EX_nh4_e = 1000 10^-3 mole 3600*second^-1; lb_EX_o2_e = -1000 10^-3 mole 3600*second^-1; ub_EX_o2_e = 1000 10^-3 mole 3600*second^-1; lb_EX_pi_e = -1000 10^-3 mole 3600*second^-1
ub_EX_pi_e = 1000 10^-3 mole 3600*second^-1; lb_EX_pyr_e = 0 10^-3 mole 3600*second^-1; ub_EX_pyr_e = 1000 10^-3 mole 3600*second^-1; lb_EX_succ_e = 0 10^-3 mole 3600*second^-1; ub_EX_succ_e = 1000 10^-3 mole 3600*second^-1; lb_EX_X = 0 10^-3 mole 3600*second^-1; ub_EX_X = 1000 10^-3 mole 3600*second^-1